Fn1 (MGI:MGI:95566)
Organism: Mus musculus
Type: Gene Ontology causal activity model

Annotated activities:
- Fn1 acts causally upstream of or within cell adhesion [PMID 12021259]
- Fn1 acts causally upstream of or within cell-matrix adhesion [PMID 15728191]
- Fn1 acts causally upstream of or within wound healing [PMID 12847088]
- Fn1 acts causally upstream of or within calcium-independent cell-matrix adhesion [PMID 19651211]
- Fn1 acts causally upstream of or within positive regulation of axon extension (occurs in main olfactory bulb) [PMID 12879062]
- Fn1 acts causally upstream of or within cell adhesion (occurs in limb) [PMID 9441684]
- Fn1 acts causally upstream of or within cell-substrate junction assembly [PMID 12867986]
- Fn1 has peptidase activator activity; input Adamts1 [PMID 16061471]
- Fn1 has protein binding; input Mfap2 [PMID 18281502]
- Fn1 has proteoglycan binding [PMID 29030641]
Other statements:
- Fn1 (located in apical plasma membrane) [PMID 10742111]
- Fn1 (located in basement membrane (part of cardiovascular system)) [PMID 8984825]
- Fn1 (located in basement membrane (part of palatal shelf epithelium)) [PMID 8984825]
- Fn1 (located in basement membrane (part of palatal shelf)) [PMID 8984825]
- Fn1 (located in basement membrane (part of urinary system)) [PMID 11511678]
- Fn1 (located in basement membrane) [PMID 24191021]
- Fn1 (located in extracellular matrix (part of cornea stroma)) [PMID 34368841]
- Fn1 (located in extracellular matrix (part of dorsal aorta)) [PMID 18559979]
- Fn1 (located in extracellular matrix (part of lung)) [PMID 2209468]
- Fn1 (located in extracellular matrix (part of submandibular gland)) [PMID 9421166]
- Fn1 (located in extracellular matrix (part of urinary system)) [PMID 11511678]
- Fn1 (located in extracellular matrix) [PMID 12153613]